glucosinolate biosynthesis from tyrosine

13 reactions in ModelSEED biochemistry, ordered through shared intermediates.

1. L-tyrosine,NADPH:oxygen oxidoreductase (N-hydroxylating) (rxn00523): NADPH + O2 + L-Tyrosine => H2O + NADP + N-Hydroxy-L-tyrosine. EC 1.14.13.41
2. N-hydroxy-L-tyrosine,NADPH:oxygen oxidoreductase (N-hydroxylating) (rxn03082): NADPH + O2 + H+ + N-Hydroxy-L-tyrosine => H2O + NADP + N,N-Dihydroxy-L-tyrosine. EC 1.14.13.41
3. R07190 (rxn04971): H+ + N,N-Dihydroxy-L-tyrosine => H2O + CO2 + (Z)-4-Hydroxyphenylacetaldehyde-oxime. EC 1.14.13.41
4. unnamed reaction (rxn46696): Adenosine 3-5-bisphosphate + H+ + sinalbin => 3-phosphoadenylylsulfate + p-Hydroxybenzyldesulphoglucosinolate
5. UDP-glucose:p-hydroxyphenylacetothiohydroximate S-beta-D-glucosyltransferase (rxn14194): UDP-glucose + p-Hydroxyphenylacetothiohydroximate <=> UDP + p-Hydroxybenzyldesulphoglucosinolate. EC 2.4.1.195
6. CYP79A1 (rxn46704): O2 + L-Tyrosine + Reduced flavin <=> H2O + 2 H+ + N-Hydroxy-L-tyrosine + Flavin
7. CYP79A1 (rxn45438): O2 + N-Hydroxy-L-tyrosine + Reduced flavin <=> H2O + H+ + N,N-Dihydroxy-L-tyrosine + Flavin
8. CYP79A1 (rxn46615): H+ + N,N-Dihydroxy-L-tyrosine => H2O + CO2 + (E)-4-Hydroxyphenylacetaldehyde-oxime
9. unnamed reaction (rxn44086): O2 + (E)-4-Hydroxyphenylacetaldehyde-oxime + Reduced flavin <=> H2O + H+ + Flavin + 1-aci-nitro-2-(4-hydroxyphenyl)ethane
10. unnamed reaction (rxn42136): GSH + 1-aci-nitro-2-(4-hydroxyphenyl)ethane <=> H2O + (E)-1-(glutathion-S-yl)-N-hydroxy-2-(4-hydroxyphenyl)ethan-1-imine
11. unnamed reaction (rxn42649): H2O + (E)-1-(glutathion-S-yl)-N-hydroxy-2-(4-hydroxyphenyl)ethan-1-imine <=> L-Glutamate + (E)-1-(L-cysteinylglycin-S-yl)-N-hydroxy-2-(4-hydroxyphenyl)ethan-1-imine. dG'0 -3.6 +/- 0.7 kcal/mol (eQuilibrator)
12. unnamed reaction (rxn43080): H2O + (E)-1-(L-cysteinylglycin-S-yl)-N-hydroxy-2-(4-hydroxyphenyl)ethan-1-imine => H+ + L-Serylglycine + p-Hydroxyphenylacetothiohydroximate
13. unnamed reaction (rxn43418): H2O + (E)-1-(L-cysteinylglycin-S-yl)-N-hydroxy-2-(4-hydroxyphenyl)ethan-1-imine <=> Glycine + S-(Hydroxyphenylacetothiohydroximoyl)-L-cysteine. dG'0 -2.4 +/- 0.6 kcal/mol (eQuilibrator)

Classes: Glucosinolate Biosynthesis; Nitrogen-Containing Glucoside Biosynthesis; Nitrogen-Containing Secondary Compound Biosynthesis; Secondary Metabolite Biosynthesis